Chlorophyll biosynthesis in Chlorella vulgaris (Green alga)

Class: Porphyrin-containing compound metabolism

Member: Magnesium-chelatase subunit ChlI, gene chlI, UniProt P56304, EC 6.6.1.1
  protoporphyrin IX + Mg(2+) + ATP + H2O = Mg-protoporphyrin IX + ADP + phosphate + 3 H(+) [RHEA:13961]
  Regulation: Redox regulation; active in reducing conditions, inactive in oxidizing conditions. Thioredoxins f and m mediate the reversible reductive activation of oxidized CHLI (By similarity).
  Location: Plastid, chloroplast
  Function: Involved in chlorophyll biosynthesis. Catalyzes the insertion of magnesium ion into protoporphyrin IX to yield Mg-protoporphyrin IX. The magnesium-chelatase is a complex of three subunits, CHLI, CHLD and CHLH. The reaction takes place in two steps, with an ATP-dependent activation followed by an ATP-dependent chelation step (By similarity).
